Necroptosis signaling pathways
Genome, Metabolism, or Immunity: Which Is the Primary Decider of Pancreatic Cancer Fate through Non-Apoptotic Cell Death?. Erfaneh Barar, et al. Biomedicines. 2023 Oct;11(10). PMC10603981, F2

Necroptosis signaling pathways. Binding death receptor family (Fas receptor, TNFR1, and TRAIL-R) and other immunological receptors (TLRs and IFNR) to their ligands leads to the activation of initiator factors. Complex I members (TRADD, TRAF2/5, cIAP1/2, and RIPK1) are activated by TNFR-1 stimulation. This process inhibits the formation of complex II groups, including complex IIa (caspase-8, FADD, and RIPK1) and complex IIb (caspase-8, FADD, RIPK1, RIPK3, and MLKL). RIPK1 deubiquitylation leads to the formation of complex II groups, promoting downstream events. So cell fate depends on how RIPK1 changes, which can also be activated independently of complex I. Activating RIPK1 by Fas, TRAIL-R, INFR, and ZBP 1 stimulates complex IIa and IIb independently of complex I. Additionally, extrinsic factors like LPS stimulate TLR4, directly resulting in the activation of complex IIb. OXPHOS dysfunction or PARP1 overactivity by reducing ATP and increasing ROS stimulates complex IIb. Activation of RIPK3 by inactivated caspase-8 results in phosphorylation and oligomerization of MLKL, which translocates to the cell membrane, causing membrane rupture and release of DAMPs. Abbreviations: TNFR1, Tumor Necrosis Factor Receptor 1; TRAIL-R, TNF-Related Apoptosis-Inducing Ligand Receptor; TLRs, toll-like receptors; IFNR, interferon receptor; TRADD, TNFR1-Associated Death Domain; TRAF2/5, TNF Receptor-Associated Factor 2/5; cIAP1/2, Cellular Inhibitor of Apoptosis Protein 1/2; RIPK1, Receptor-Interacting Protein Kinase 1; MLKL, mixed lineage kinase domain-like; LPS, lipopolysaccharide; OXPHOS, oxidative phosphorylation; PARP1, Poly(ADP-ribose) Polymerase 1; ATP, Adenosine Triphosphate; ROS, Reactive Oxygen Species; ZBP1, Z-DNA Binding Protein 1. Created with BioRender.com. Accessed on 30 July 2023.

Automatic matches of the figure's words to Homo sapiens gene names (unchecked): FAS, RIPK1, FADD, IFNR, TLR3, ZBP1, RIPK3, TRADD, TRAF2, PARP1, MLKL
